D-2-hydroxyacid dehydrogenase (NADP(+))
Rhea reaction RHEA:35735

Enzyme classification: EC 1.1.1.272, D-2-hydroxyacid dehydrogenase (NADP(+))
Equation: a (2R)-2-hydroxycarboxylate + NADP(+) = a 2-oxocarboxylate + NADPH + H(+)
Left side:
- a (2R)-2-hydroxycarboxylate [(2R)-2-hydroxy monocarboxylic acid anion]: CHEBI:58314; formula C2H2O3R, charge -1; SMILES [1*][C@@H](O)C(=O)[O-]
- NADP(+) [NADP(3−)]: CHEBI:58349; formula C21H25N7O17P3, charge -3; SMILES NC(=O)c1ccc[n+]([C@@H]2O[C@H](COP(=O)([O-])OP(=O)([O-])OC[C@H]3O[C@@H](n4cnc5c(N)ncnc54)[C@H](OP(=O)([O-])[O-])[C@@H]3O)[C@@H](O)[C@H]2O)c1
Right side:
- a 2-oxocarboxylate [2-oxo monocarboxylic acid anion]: CHEBI:35179; formula C2O3R, charge -1; SMILES [1*]C(=O)C(=O)[O-]
- NADPH [NADPH(4−)]: CHEBI:57783; formula C21H26N7O17P3, charge -4; SMILES NC(=O)C1=CN([C@@H]2O[C@H](COP(=O)([O-])OP(=O)([O-])OC[C@H]3O[C@@H](n4cnc5c(N)ncnc54)[C@H](OP(=O)([O-])[O-])[C@@H]3O)[C@@H](O)[C@H]2O)C=CC1
- H(+) [hydron]: CHEBI:15378; formula H, charge 1; SMILES [H+]
Reaction SMILES (left to right): [1*][C@@H](O)C(=O)[O-].NC(=O)C1=CC=C[N+]([C@@H]2O[C@H](COP(=O)([O-])OP(=O)([O-])OC[C@H]3O[C@@H](N4C=NC5=C4N=CN=C5N)[C@H](OP(=O)([O-])[O-])[C@@H]3O)[C@@H](O)[C@H]2O)=C1>>[1*]C(=O)C(=O)[O-].NC(=O)C1=CN([C@@H]2O[C@H](COP(=O)([O-])OP(=O)([O-])OC[C@H]3O[C@@H](N4C=NC5=C4N=CN=C5N)[C@H](OP(=O)([O-])[O-])[C@@H]3O)[C@@H](O)[C@H]2O)C=CC1.[H+]
Status: approved, chemically balanced.
Gene Ontology function: GO:0050578 (2R)-2-hydroxyacid dehydrogenase (NADP+) activity
Cross-references: MetaCyc 1.1.1.272-RXN; KEGG R10528
Specific form of: a (2R)-2-hydroxycarboxylate + A = a 2-oxocarboxylate + AH2 (RHEA:23664)
General form of 6 reaction(s):
- (2R)-2-hydroxy-3-(4-hydroxyphenyl)propanoate + NADP(+) = 3-(4-hydroxyphenyl)pyruvate + NADPH + H(+) (RHEA:10776)
- (2R)-hydroxy-4-methylpentanoate + NADP(+) = 4-methyl-2-oxopentanoate + NADPH + H(+) (RHEA:12873)
- (2R)-3-(3,4-dihydroxyphenyl)lactate + NADP(+) = 3-(3,4-dihydroxyphenyl)pyruvate + NADPH + H(+) (RHEA:57704)
- (R)-lactate + NADP(+) = pyruvate + NADPH + H(+) (RHEA:62968)
- (2R)-2-hydroxy-4-(methylsulfanyl)butanoate + NADP(+) = 4-methylsulfanyl-2-oxobutanoate + NADPH + H(+) (RHEA:64468)
- (2R)-hydroxybutanoate + NADP(+) = 2-oxobutanoate + NADPH + H(+) (RHEA:83043)

Enzymes curated in Swiss-Prot (3 proteins, 2 organisms):
- Aspergillus oryzae (strain ATCC 42149 / RIB 40) (Yellow koji mold): morA, 4-methyl-2-oxopentanoate reductase A (Q2U0N3; physiological direction right-to-left; experimental; PMID:26615399); AO090023000577, 2-hydroxyacid dehydrogenase A (Q2UH56; physiological direction right-to-left; experimental; PMID:26615399)
- Enterococcus faecium (Streptococcus faecium): vanH, D-specific alpha-keto acid dehydrogenase (Q05709; physiological direction right-to-left; experimental; PMID:1931965, PMID:9605319)

Literature: PMID:17049749
